Protein: CD40 (CD40 molecule)
Species: Homo sapiens
Database: PhosphoSitePlus regulatory sites
Protein type: Membrane protein, integral; Receptor, cytokine
UniProt: P25942

Modified sites with a known effect (1):
- T254 phosphorylation: TAAPVQEtLHGCQPV | function: activity, induced; molecular association, regulation | protein binding: TRAF2 (induced) | note: T254 phosphorylation results in growth inhibition of M12/CD40+ cells. | PMID 12133933; 1696597
